Text mining of the figure suggests these Homo sapiens genes: GCDH, ACAD8, ACADM, ACAD11, ACADL, IVD, ACAD9, IGLL1, ACAD10, ACADS, ACADSB, ACADVL

Caption: Expression profiles of the RNAs encoding enzymes in the alpha-linolenic acid pathway. (a) 12 dai; (b) 10 wai. The blue arrows point to lipoxygenase [EC: 1.13.11.12] and allene oxide synthase [EC: 4.2.1.92]. Boxes colored in red represent down-regulated genes encoding that enzyme. Boxes colored in green represent up-regulated genes. Boxes colored in yellow represent multiple genes encode the enzyme and some of those different gene copies are up-regulated, while others are down-regulated.
Paper: Analysis of Gene expression in soybean (Glycine max) roots in response to the root knot nematode Meloidogyne incognita using microarrays and KEGG pathways. Heba MM Ibrahim, et al. BMC Genomics. 2011;12:220-220. PMC3225080, F6
Pathway figure: Expression profiles of the RNAs encoding enzymes in the alpha-linolenic acid pathway
